One subsystem of Imam2013 - Metabolic network in Rhodobacter sphaeroides (iRsp1140) (BioModels MODEL1304240000), a genome-scale metabolic model of Cereibacter sphaeroides: 3 reactions.

Boundary reactions, cytosol, leaves the system: 3,4,3',4'-Tetrahydrospirilloxanthin; Poly-beta-hydroxybutyrate; Glycogen.

Subsystem: Demand reactions